# cytochrome c oxidase assembly factor 2
KEGG ortholog K18174
Symbol: COA2

Functional classification
  KEGG Orthology (KO) > Brite Hierarchies > Protein families: genetic information processing > Mitochondrial biogenesis
  Mitochondrial biogenesis > Mitochondrial quality control factors > Mitochondrial respiratory chain complex assembly factors > Complex-IV assembly factors

Genes in model organisms
  Saccharomyces cerevisiae (budding yeast): COA2

References
  Pierrel F et al. Coa2 is an assembly factor for yeast cytochrome c oxidase biogenesis that facilitates the maturation of Cox1. Mol Cell Biol 28:4927-39 (2008) PMID:18541668
